# EGLN2
Type: protein
Organism: Homo sapiens
Identifier: Q96KS0
Protein name: Prolyl hydroxylase EGLN2

Curated causal relations that act on it:
1. MAPK9 (Mitogen-activated protein kinase 9) up-regulates the activity of EGLN2 by phosphorylation at Ser162 (SSGSGEAsAGLMEEA), Ser74 (TATSTTAsPLRDGFG).
  Evidence (PMID 27263528; Homo sapiens): Interestingly, we found that docetaxel induced JNK2 activation increased phosphorylation of PHD1 at Ser 74 and Ser 162 in hypoxic cancer cells (XREF_FIG).
2. Hypoxia (stimulus) down-regulates EGLN2 (indirect).
  Evidence (PMID 24990963; Homo sapiens): There are three EglN family members in humans and mice (EglN1, EglN2, and EglN3). Their enzymatic activity requires oxygen, ascorbic acid, iron, and α-ketoglutarate (α-KG). Under hypoxic conditions, EglNs lose their activity and fail to hydroxylate HIFα, which leads to HIFα stabilization
3. dimethyloxalylglycine (chemical) down-regulates the activity of EGLN2 by chemical inhibition.
  Evidence (PMID 28900510; Homo sapiens, A-549 cell): We treated the A549 cells with the following EGLN/PHD inhibitors: dimethyloxalyglycine (DMOG), CoCl2, inhibitors of dioxygenases, and BAY 85-3494 (BAY), a specific inhibitor of EGLNs with highest potency against EGLN1.
4. PRKCA (Protein kinase C alpha type) down-regulates EGLN2 by phosphorylation at Ser132 (GGDAPSPsKRPWARQ), Ser234 (QRAIPPRsIRGDQIA).
  Evidence (PMID 18710826; Homo sapiens): Thus, recombinant phd1 was examined for in vitro phosphorylation using protein kinase a, protein kinase calpha, casein kinase i and ii and erk2. The protein was most strongly phosphorylated by protein kinase calpha, and the phosphorylation sites were found to be ser-132, ser-226 and ser-234.Mutation Of ser-132 or ser-234 to asp or glu diminished the enzymatic activity to 25-60%, while mutation of ser-226 scarcely influenced the activity.
5. FBXW7 (F-box/WD repeat-containing protein 7) destabilizes EGLN2 by ubiquitination.
  Evidence (PMID 28036276; Homo sapiens, HEK-293 cell): Mechanistically, we further show that FBW7, an E3 ligase complex component that is frequently downregulated in TNBC, negatively regulates EglN2 protein stability.
6. SPOP (Speckle-type POZ protein) destabilizes EGLN2 by ubiquitination.
  Evidence (PMID 28089830; Homo sapiens, prostate cancer cell line): Tumor suppressor SPOP ubiquitinates and degrades EglN2 to compromise growth of prostate cancer cells